Barzolvolimab (USAN/INN)
KEGG drug D12409

Properties:
Formula: C6436H9922N1708O2011S38
Exact mass: 144529.6024
Mol weight: 144618.42
Type: Peptide Monoclonal antibody
Sequence: (Heavy chain) QVQLVQSGAE VKKPGASVKL SCKASGYTFT DYYINWVRQA PGKGLEWIAR IYPGSGNTYY NEKFKGRATL TADKSTSTAY MQLSSLRSED TAVYFCARGV YYFDYWGQGT TVTVSSASTK GPSVFPLAPS SKSTSGGTAA LGCLVKDYFP EPVTVSWNSG ALTSGVHTFP AVLQSSGLYS LSSVVTVPSS SLGTQTYICN VNHKPSNTKV DKKVEPKSCD KTHTCPPCPA PEAQGGPSVF LFPPKPKDTL YITREPEVTC VVVDVSHEDP EVKFNWYVDG VEVHNAKTKP REEQYNSTYR VVSVLTVLHQ DWLNGKEYKC QVSNKALPAP IEKTISKAKG QPREPQVYTL PPSRDELTKN QVSLTCLVKG FYPSDIAVEW ESNGQPENNY KTTPPVLDSD GSFFLYSKLT VDKSRWQQGN VFSCSVMHEA LHNHYTQKSL SLSPG (Light chain) DIVMTQSPSS LSASVGDRVT ITCKASQNVR TNVAWYQQKP GKAPKALIYS ASYRYSGVPD RFTGSGSGTD FTLTISSLQP EDFADYFCQQ YNSYPRTFGG GTKVEIKRTV AAPSVFIFPP SDEQLKSGTA SVVCLLNNFY PREAKVQWKV DNALQSGNSQ ESVTEQDSKD STYSLSSTLT LSKADYEKHK VYACEVTHQG LSSPVTKSFN RGEC (Disulfide bridge: H22-H96, H143-H199, H219-L214, H225-H'225, H228-H'228, H260-H320, H366-H424, H'22-H'96, H'143-H'199, H'219-L'214, H'260-H'320, H'366-H'424, L23-L88, L134-L194, L'23-L'88, L'134-L'194)

Efficacy:
Immunomodulator, Anti-KIT antibody

Targets:
KIT (CD117)

Pathways of the targets:
MAPK signaling pathway (hsa04010)
Phospholipase D signaling pathway (hsa04072)
PI3K-Akt signaling pathway (hsa04151)

Classification:
Target-based classification of drugs > Protein kinases > Receptor tyrosine kinases (RTK) > PDGFR family > KIT (CD117)

Comment:
Treatment of chronic urticaria

Cross-references:
CAS: 2438203-51-9
PubChem: 497620822
